MNXR144803: Isobranched, unsubstituted lipoteichoic acid synthesis

Reaction: Isobranched, unsubstituted lipoteichoic acid = 5.44e-05 Isoheptadecanoyllipoteichoic acid (n=24), linked, unsubstituted + 5.48e-05 Isohexadecanoyllipoteichoic acid (n=24), linked, unsubstituted + 5.51e-05 Isopentadecanoyllipoteichoic acid (n=24), linked, unsubstituted + 5.55e-05 Isotetradecanoyllipoteichoic acid (n=24), linked, unsubstituted
Not balanced or not checked.
Compounds:
- Isobranched, unsubstituted lipoteichoic acid (MNXM18752; seedM:cpd16680)
- Isoheptadecanoyllipoteichoic acid (n=24), linked, unsubstituted (MNXM5792; seedM:cpd15749)
- Isohexadecanoyllipoteichoic acid (n=24), linked, unsubstituted (MNXM5793; seedM:cpd15754)
- Isopentadecanoyllipoteichoic acid (n=24), linked, unsubstituted (MNXM5794; seedM:cpd15752)
- Isotetradecanoyllipoteichoic acid (n=24), linked, unsubstituted (MNXM5797; seedM:cpd15751)

The same reaction in each source database:
- ModelSEED rxn12472 (Isobranched, unsubstituted lipoteichoic acid synthesis): 5.44e-05 Isoheptadecanoyllipoteichoic acid (n=24), linked, unsubstituted + 5.55e-05 Isotetradecanoyllipoteichoic acid (n=24), linked, unsubstituted + 5.51e-05 Isopentadecanoyllipoteichoic acid (n=24), linked, unsubstituted + 5.48e-05 Isohexadecanoyllipoteichoic acid (n=24), linked, unsubstituted = Isobranched, unsubstituted lipoteichoic acid
